Organism: Homo sapiens
Source: PhosphoSitePlus disease-associated sites

Proteins with increased modification (1):
- CTNNB1 (catenin beta 1): Y654-p increased (accumulation of pY654??-catenin in myofibroblasts); PMID 19104148

Disease: IPF
